Reactions recorded in ECMDB (Escherichia coli K-12 MG1655)

Water + PE(14:0/14:0) => 2-Acyl-sn-glycero-3-phosphoethanolamine (N-C14:0) + Hydrogen ion + tetradecanoate (n-C14:0) (PMID 21988831)
Water + PE(14:0/14:0) => 2-Acyl-sn-glycero-3-phosphoethanolamine (N-C14:1) + Hydrogen ion + Tetradecenoate (N-C14:1) (PMID 21988831)
Water + PE(14:0/14:0) => 2-Acyl-sn-glycero-3-phosphoethanolamine (N-C16:0) + Hydrogen ion + Palmitic acid (PMID 21988831)
Water + PE(14:0/14:0) => 2-Acyl-sn-glycero-3-phosphoethanolamine (N-C16:1) + Hydrogen ion + Hexadecenoate (n-C16:1) (PMID 21988831)
Water + PE(14:0/14:0) => 2-Acyl-sn-glycero-3-phosphoethanolamine (N-C18:0) + Hydrogen ion + Octadecanoate (N-C18:0) (PMID 21988831)
Water + PE(14:0/14:0) => 2-Acyl-sn-glycero-3-phosphoethanolamine (N-C18:1) + Hydrogen ion + Octadecenoate (N-C18:1) (PMID 21988831)
Water + PG(16:0/16:0) => 1-Acyl-sn-glycero-3-phosphoglycerol (N-C16:0) + Hydrogen ion + Palmitic acid (PMID 21988831)
Water + PG(16:0/16:0) => 2-Acyl-sn-glycero-3-phosphoglycerol (N-C16:0) + Hydrogen ion + Palmitic acid (PMID 21988831)
Water + PG(16:1(9Z)/16:1(9Z)) => 1-Acyl-sn-glycero-3-phosphoglycerol (N-C16:1) + Hydrogen ion + Hexadecenoate (n-C16:1) (PMID 21988831)
Water + PG(16:1(9Z)/16:1(9Z)) => 2-Acyl-sn-glycero-3-phosphoglycerol (N-C16:1) + Hydrogen ion + Hexadecenoate (n-C16:1) (PMID 21988831)
Water + PG(18:1(11Z)/18:1(11Z)) => 1-Acyl-sn-glycero-3-phosphoglycerol (N-C18:1) + Hydrogen ion + Octadecenoate (N-C18:1) (PMID 21988831)
Water + PG(18:1(11Z)/18:1(11Z)) => 2-Acyl-sn-glycero-3-phosphoglycerol (N-C18:1) + Hydrogen ion + Octadecenoate (N-C18:1) (PMID 21988831)
Water + PG(14:0/14:0) => 1-Acyl-sn-glycero-3-phosphoglycerol (N-C14:0) + Hydrogen ion + tetradecanoate (n-C14:0) (PMID 21988831)
Water + PG(14:0/14:0) => 2-Acyl-sn-glycero-3-phosphoglycerol (N-C14:0) + Hydrogen ion + tetradecanoate (n-C14:0) (PMID 21988831)
Water + PG(12:0/12:0) => 1-Acyl-sn-glycero-3-phosphoglycerol (N-C12:0) + Dodecanoate (N-C12:0) + Hydrogen ion (PMID 21988831)
Water + PG(12:0/12:0) => 2-Acyl-sn-glycero-3-phosphoglycerol (n-C12:0) + Dodecanoate (N-C12:0) + Hydrogen ion (PMID 21988831)
Water + PG(14:1(7Z)/14:1(7Z)) => 1-Acyl-sn-glycero-3-phosphoglycerol (N-C14:1) + Hydrogen ion + Tetradecenoate (N-C14:1) (PMID 21988831)
Water + PG(14:1(7Z)/14:1(7Z)) => 2-Acyl-sn-glycero-3-phosphoglycerol (N-C14:1) + Hydrogen ion + Tetradecenoate (N-C14:1) (PMID 21988831)
Water + PG(18:0/18:0) => 1-Acyl-sn-glycero-3-phosphoglycerol (N-C18:0) + Hydrogen ion + Octadecanoate (N-C18:0) (PMID 21988831)
Water + PG(18:0/18:0) => 2-Acyl-sn-glycero-3-phosphoglycerol (N-C18:0) + Hydrogen ion + Octadecanoate (N-C18:0) (PMID 21988831)
2-Acyl-sn-glycero-3-phosphoethanolamine (N-C12:0) + Water => Dodecanoate (N-C12:0) + Glycerylphosphorylethanolamine + Hydrogen ion (PMID 21988831)
2-Acyl-sn-glycero-3-phosphoethanolamine (N-C12:0) + PG(12:0/12:0) => Acyl phosphatidylglycerol (N-C12:0) + Glycerylphosphorylethanolamine (PMID 21988831)
2-Acyl-sn-glycero-3-phosphoethanolamine (N-C14:0) + Water => Glycerylphosphorylethanolamine + Hydrogen ion + tetradecanoate (n-C14:0) (PMID 21988831)
2-Acyl-sn-glycero-3-phosphoethanolamine (N-C14:0) + PG(14:0/14:0) => Acyl phosphatidylglycerol (N-C14:0) + Glycerylphosphorylethanolamine (PMID 21988831)
2-Acyl-sn-glycero-3-phosphoethanolamine (N-C14:1) + Water => Glycerylphosphorylethanolamine + Hydrogen ion + Tetradecenoate (N-C14:1) (PMID 21988831)
2-Acyl-sn-glycero-3-phosphoethanolamine (N-C14:1) + PG(14:1(7Z)/14:1(7Z)) => Acyl phosphatidylglycerol (N-C14:1) + Glycerylphosphorylethanolamine (PMID 21988831)
2-Acyl-sn-glycero-3-phosphoethanolamine (N-C16:0) + Water => Glycerylphosphorylethanolamine + Hydrogen ion + Palmitic acid (PMID 21988831)
2-Acyl-sn-glycero-3-phosphoethanolamine (N-C16:0) + PG(16:0/16:0) => Acyl phosphatidylglycerol (N-C16:0) + Glycerylphosphorylethanolamine (PMID 21988831)
2-Acyl-sn-glycero-3-phosphoethanolamine (N-C16:1) + Water => Glycerylphosphorylethanolamine + Hydrogen ion + Hexadecenoate (n-C16:1) (PMID 21988831)
2-Acyl-sn-glycero-3-phosphoethanolamine (N-C16:1) + PG(16:1(9Z)/16:1(9Z)) => Acyl phosphatidylglycerol (N-C16:1) + Glycerylphosphorylethanolamine (PMID 21988831)
2-Acyl-sn-glycero-3-phosphoethanolamine (N-C18:0) + Water => Glycerylphosphorylethanolamine + Hydrogen ion + Octadecanoate (N-C18:0) (PMID 21988831)
2-Acyl-sn-glycero-3-phosphoethanolamine (N-C18:0) + PG(18:0/18:0) => Acyl phosphatidylglycerol (N-C18:0) + Glycerylphosphorylethanolamine (PMID 21988831)
2-Acyl-sn-glycero-3-phosphoethanolamine (N-C18:1) + Water => Glycerylphosphorylethanolamine + Hydrogen ion + Octadecenoate (N-C18:1) (PMID 21988831)
2-Acyl-sn-glycero-3-phosphoethanolamine (N-C18:1) + PG(18:1(11Z)/18:1(11Z)) => Acyl phosphatidylglycerol (N-C18:1) + Glycerylphosphorylethanolamine (PMID 21988831)
2-Acyl-sn-glycero-3-phosphoglycerol (n-C12:0) + Water => Dodecanoate (N-C12:0) + Glycerophosphoglycerol + Hydrogen ion (PMID 21988831)
2-Acyl-sn-glycero-3-phosphoglycerol (n-C12:0) + PG(12:0/12:0) => Acyl phosphatidylglycerol (N-C12:0) + Glycerophosphoglycerol (PMID 21988831)
2-Acyl-sn-glycero-3-phosphoglycerol (N-C14:0) + Water => Glycerophosphoglycerol + Hydrogen ion + tetradecanoate (n-C14:0) (PMID 21988831)
2-Acyl-sn-glycero-3-phosphoglycerol (N-C14:0) + PG(14:0/14:0) => Acyl phosphatidylglycerol (N-C14:0) + Glycerophosphoglycerol (PMID 21988831)
2-Acyl-sn-glycero-3-phosphoglycerol (N-C14:1) + Water => Glycerophosphoglycerol + Hydrogen ion + Tetradecenoate (N-C14:1) (PMID 21988831)
2-Acyl-sn-glycero-3-phosphoglycerol (N-C14:1) + PG(14:1(7Z)/14:1(7Z)) => Acyl phosphatidylglycerol (N-C14:1) + Glycerophosphoglycerol (PMID 21988831)
2-Acyl-sn-glycero-3-phosphoglycerol (N-C16:0) + Water => Glycerophosphoglycerol + Hydrogen ion + Palmitic acid (PMID 21988831)
2-Acyl-sn-glycero-3-phosphoglycerol (N-C16:0) + PG(16:0/16:0) => Acyl phosphatidylglycerol (N-C16:0) + Glycerophosphoglycerol (PMID 21988831)
2-Acyl-sn-glycero-3-phosphoglycerol (N-C16:1) + Water => Glycerophosphoglycerol + Hydrogen ion + Hexadecenoate (n-C16:1) (PMID 21988831)
2-Acyl-sn-glycero-3-phosphoglycerol (N-C16:1) + PG(16:1(9Z)/16:1(9Z)) => Acyl phosphatidylglycerol (N-C16:1) + Glycerophosphoglycerol (PMID 21988831)
2-Acyl-sn-glycero-3-phosphoglycerol (N-C18:0) + Water => Glycerophosphoglycerol + Hydrogen ion + Octadecanoate (N-C18:0) (PMID 21988831)
2-Acyl-sn-glycero-3-phosphoglycerol (N-C18:0) + PG(18:0/18:0) => Acyl phosphatidylglycerol (N-C18:0) + Glycerophosphoglycerol (PMID 21988831)
2-Acyl-sn-glycero-3-phosphoglycerol (N-C18:1) + Water => Glycerophosphoglycerol + Hydrogen ion + Octadecenoate (N-C18:1) (PMID 21988831)
2-Acyl-sn-glycero-3-phosphoglycerol (N-C18:1) + PG(18:1(11Z)/18:1(11Z)) => Acyl phosphatidylglycerol (N-C18:1) + Glycerophosphoglycerol (PMID 21988831)
2-dodecanoyl-sn-glycerol 3-phosphate + Water => Dodecanoate (N-C12:0) + Glycerol 3-phosphate + 2 Hydrogen ion (PMID 21988831)
2-hexadec-9-enoyl-sn-glycerol 3-phosphate + Water => Glycerol 3-phosphate + 2 Hydrogen ion + Hexadecenoate (n-C16:1) (PMID 21988831)
2-hexadecanoyl-sn-glycerol 3-phosphate + Water => Glycerol 3-phosphate + 2 Hydrogen ion + Palmitic acid (PMID 21988831)
2-octadec-11-enoyl-sn-glycerol 3-phosphate + Water => Glycerol 3-phosphate + 2 Hydrogen ion + Octadecenoate (N-C18:1) (PMID 21988831)
2-octadecanoyl-sn-glycerol 3-phosphate + Water => Glycerol 3-phosphate + 2 Hydrogen ion + Octadecanoate (N-C18:0) (PMID 21988831)
2-tetradec-7-enoyl-sn-glycerol 3-phosphate + Water => Glycerol 3-phosphate + 2 Hydrogen ion + Tetradecenoate (N-C14:1) (PMID 21988831)
2-tetradecanoyl-sn-glycerol 3-phosphate + Water => Glycerol 3-phosphate + 2 Hydrogen ion + tetradecanoate (n-C14:0) (PMID 21988831)
Phosphate + Uridine <=> Ribose-1-phosphate + Uracil (PMID 21988831)
2-Demethylmenaquinol 8 + S-Adenosylmethionine => S-Adenosylhomocysteine + Hydrogen ion + Menaquinol 8 (PMID 21988831)
2-Octaprenyl-6-methoxy-1,4-benzoquinol + S-Adenosylmethionine => 2-Octaprenyl-3-methyl-6-methoxy-1,4-benzoquinol + S-Adenosylhomocysteine + Hydrogen ion (PMID 21988831)
2-Octaprenylphenol + 0.5Oxygen => 2-Octaprenyl-6-hydroxyphenol (PMID 21988831)
Hydrogen ion + NADH + Riboflavin => NAD + Reduced riboflavin (PMID 21988831)